FAM43B (Homo sapiens): relations recorded in Comparative Toxicogenomics Database

FAM43B is affected by (+)-catechin [PMID 24763279]; 2,2',5,5'-tetrachlorobiphenyl [PMID 36804509]; 5-aza-2'-deoxycytidine [PMID 23300844]; CH-223191 [PMID 29704546]; acrylamide [PMID 32763439]; aldehyde [PMID 25014914]; benzo[a]pyrene [PMID 27901495]; bis(2-ethylhexyl) phthalate [PMID 31163220]; butanal [PMID 26079696]; calcitriol [PMID 16002434]; cisplatin [PMID 23300844]; cyclosporin A [PMID 20106945, 25562108]; entinostat [PMID 27188386]; lead(0) [PMID 28903495]; leflunomide [PMID 28988120]; niclosamide [PMID 36318118]; pentanal [PMID 26079696]; propanal [PMID 26079696]; rotenone [PMID 29955902]; sunitinib [PMID 31533062]; temozolomide [PMID 31758290]; tris(2-butoxyethyl) phosphate [PMID 29024780]; urethane [PMID 28818685]; valproic acid [PMID 25979313].